# (Glc)1 (Xyl)1 (Ser)1
KEGG glycan G03532

## Properties
* Mass: 294.3 (Ser)
* Composition: (Glc)1 (Xyl)1 (Ser)1

## Reactions
* UDP-D-xylose + G13051 <=> UDP + G03532 (R09290, EC 2.4.2.42)
* UDP-D-xylose + G03532 <=> UDP + G10913 (R12637, EC 2.4.2.62)

## Cross-references
* CCSD
* GlyTouCan: G01629YL
* JCGGDB: JCGG-STR031321
